Curated chemical-gene interactions, Comparative Toxicogenomics Database
Organism: Homo sapiens

Interactions in context:
- the compound analog inhibits the reaction [Glucose results in increased expression of CAPN1 protein] (PMID 28911973)
- the compound analog inhibits the reaction [Glucose results in decreased activity of CAT protein] (PMID 28911973)
- the compound analog inhibits the reaction [Glucose results in decreased activity of GSR protein] (PMID 28911973)
- the compound analog inhibits the reaction [Glucose binds to HBB protein] (PMID 28911973)
- the compound analog binds to and results in decreased activity of HRH3 protein (PMID 16616493)
- the compound analog inhibits the reaction [Glucose results in increased expression of SLC4A1 protein] (PMID 28911973)

Effects on cell and tissue processes:
- the compound analog inhibits the reaction [Glucose results in decreased glucose 6-phosphate metabolic process], in Erythrocytes (PMID 28911973)
- the compound analog results in increased glucose catabolic process, in Erythrocytes (PMID 28911973)
- the compound analog inhibits the reaction [Glucose affects glutathione metabolic process], in Erythrocytes (PMID 28911973)
- the compound analog inhibits the reaction [[Glucose affects glutathione metabolic process] which results in decreased abundance of Glutathione], in Erythrocytes (PMID 28911973)
- the compound analog inhibits the reaction [Glucose results in increased lipid oxidation], in Erythrocytes (PMID 28911973)
- the compound analog inhibits the reaction [[Glucose results in increased lipid oxidation] which results in increased abundance of Malondialdehyde], in Erythrocytes (PMID 28911973)
- the compound analog inhibits the reaction [Glucose results in increased negative regulation of glutathione peroxidase activity], in Erythrocytes (PMID 28911973)
- the compound analog inhibits the reaction [Glucose results in increased negative regulation of P-type sodium:potassium-exchanging transporter activity], in Erythrocytes (PMID 28911973)
- the compound analog results in decreased negative regulation of P-type sodium:potassium-exchanging transporter activity, in Erythrocytes (PMID 28911973)
- the compound analog inhibits the reaction [Glucose results in increased negative regulation of superoxide dismutase activity], in Erythrocytes (PMID 28911973)
- the compound analog inhibits the reaction [[Glucose affects response to osmotic stress] which results in decreased plasma membrane organization], in Erythrocytes (PMID 28911973)
- the compound analog inhibits the reaction [Glucose results in increased positive regulation of cytosolic calcium ion concentration], in Erythrocytes (PMID 28911973)
- the compound analog results in decreased positive regulation of cytosolic calcium ion concentration, in Erythrocytes (PMID 28911973)
- the compound analog inhibits the reaction [Glucose results in increased positive regulation of erythrocyte apoptotic process], in Erythrocytes (PMID 28911973)
- the compound analog results in decreased positive regulation of erythrocyte apoptotic process, in Erythrocytes (PMID 28911973)
- the compound analog inhibits the reaction [Glucose results in increased positive regulation of reactive oxygen species biosynthetic process], in Erythrocytes (PMID 28911973)
- the compound analog results in decreased positive regulation of reactive oxygen species biosynthetic process, in Erythrocytes (PMID 28911973)
- the compound analog inhibits the reaction [Glucose results in increased protein oxidation], in Erythrocytes (PMID 28911973)
- the compound analog inhibits the reaction [Glucose results in decreased regulation of cell shape], in Erythrocytes (PMID 28911973)
- the compound analog inhibits the reaction [Glucose affects response to osmotic stress], in Erythrocytes (PMID 28911973)
- the compound affects telomere maintenance, in Blood (PMID 26452299)

Compound: Furans (MeSH D005663)
